Drug: Fosdagrocorat (USAN/INN)
KEGG drug D10634

[Properties]
  Formula: C29H30F3N2O5P
  Exact mass: 574.1844
  Mol weight: 574.53

[Efficacy]
  Anti-inflammatory, Antirheumatic, Glucocorticoid receptor agonist

[Targets]
  NR3C1 (GR)

[Pathways of the targets]
  Neuroactive ligand-receptor interaction (hsa04080)

[Classification]
  Target-based classification of drugs > Nuclear receptors > Estrogen like receptors > 3-Ketosteroid receptor > NR3C1 (GR)

[Comment]
  Treatment of rheumatoid arthritis, inflammatory diseases

[Cross-references]
  CAS: 1044535-58-1
  PubChem: 254741595
